Curated chemical-gene interactions, Comparative Toxicogenomics Database
Organism: Oryctolagus cuniculus

Interactions in context:
- the compound inhibits the reaction [lipopolysaccharide, Escherichia coli O111 B4 promotes the reaction [bradykinin, Sar-(D-Phe(8))des-Arg(9) binds to and results in increased activity of BDKRB1 protein]] (PMID 17931716)
- the compound inhibits the reaction [lipopolysaccharide, Escherichia coli O111 B4 results in increased expression of PTGS2 protein] (PMID 17931716)

Compound: dexamethasone 21-phosphate (MeSH C004180)
